Drug: Pyrrolnitrin (JP18/USAN/INN)
KEGG drug D01094

Properties:
Formula: C10H6Cl2N2O2
Exact mass: 255.9806
Mol weight: 257.07
Source: Pseudomonas pyrrocinia, Pseudomonas aeruginosa

Efficacy:
Antifungal

Classification:
Anatomical Therapeutic Chemical (ATC) classification > D DERMATOLOGICALS > D01 ANTIFUNGALS FOR DERMATOLOGICAL USE > D01A ANTIFUNGALS FOR TOPICAL USE > D01AA Antibiotics > D01AA07 Pyrrolnitrin
Classification of Japanese OTC drugs > Agents for integumentary system > 58 Ringworm drugs
Risk category of Japanese OTC drugs > Second-class OTC drugs > Inorganic and organic chemicals > Pyrrolnitrin
Drugs listed in the Japanese Pharmacopoeia > Chemicals

Comment:
natural product
Same as: C12491
ATC code: D01AA07

Cross-references:
CAS: 1018-71-9
PubChem: 7848157
ChEBI: 32079
LigandBox: D01094
NIKKAJI: J7.221D
